aminoglycoside 3'-phosphotransferase type IIb APH3'IIb (aph, PA4119)

Organism: Pseudomonas aeruginosa PAO1
Location: Cytoplasmic
General function: response to antibiotic
Specific function: ATP binding, transferase activity, transferring phosphorus-containing groups, phosphotransferase activity, alcohol group as acceptor